Relations of Homo sapiens GLYAT in Recon X, through Pathway Commons
Pathway Commons derived these pairs by rule from the database's reactions. Any PMIDs belong to those reactions, and may not test the pair.

GLYAT catalyses a step that follows the step catalysed by ACAA2 [PMID 657530, 3707752, 7649996, 7775433, 7923814, 9469587 and 11 more]; ACADM [PMID 10079066, 10903396]; ACADS [PMID 10079066, 10903396]; ACAT1 [PMID 657530, 676035, 3707752, 10079066, 10903396, 11406611]; ACOT2 [PMID 657530, 3707752, 9153233, 10079066, 10092594, 10578051 and 9 more]; ACOT7 [PMID 657530, 3707752, 9153233, 10079066, 10092594, 10578051 and 9 more]; ACSL1 [PMID 657530, 3707752, 9784915, 10079066, 10479480, 10675551 and 3 more]; ACSL3 [PMID 657530, 3707752, 9784915, 10079066, 10479480, 10675551 and 3 more]; ACSL4 [PMID 657530, 3707752, 9784915, 10079066, 10479480, 10675551 and 3 more]; ACSL5 [PMID 657530, 3707752, 9784915, 10079066, 10479480, 10675551 and 3 more]; ADH1A [PMID 657530, 3707752, 10079066, 10903396, 11406611]; ADH1B [PMID 657530, 3707752, 10079066, 10903396, 11406611]; ADH1C [PMID 657530, 3707752, 10079066, 10903396, 11406611]; ADH4 [PMID 657530, 3707752, 10079066, 10903396, 11406611]; ADH5 [PMID 657530, 3707752, 10079066, 10903396, 11406611]; ADH6 [PMID 657530, 3707752, 10079066, 10903396, 11406611]; ADH7 [PMID 657530, 3707752, 10079066, 10903396, 11406611]; AGXT2 [PMID 657530, 931988, 2158891, 3705620, 3707752, 7802672 and 7 more]; ALAS1 [PMID 657530, 2263504, 3707752, 10079066, 10903396, 11406611]; ALAS2 [PMID 657530, 2263504, 3707752, 10079066, 10903396, 11406611]; AMT [PMID 657530, 3707752, 10079066, 10903396, 11406611, 15355973]; BCKDHA [PMID 1429740, 2914958, 3707752]; BCKDHB [PMID 657530, 1429740, 2699399, 2914958, 3707752, 9665099 and 3 more]; CPT2 [PMID 657530, 1528846, 1988962, 3707752, 10079066, 10903396 and 1 more]; CRAT [PMID 657530, 3707752, 3759988, 10079066, 10903396, 11257506 and 1 more].
GLYAT catalyses a step that follows the step catalysed by CS [PMID 657530, 3707752, 9933076, 10079066, 10903396, 11406611 and 1 more]; DBT [PMID 1429740, 2914958, 3707752]; DLD [PMID 657530, 1429740, 2914958, 3707752, 10079066, 10903396 and 2 more]; ECHS1 [PMID 657530, 3707752, 8188708, 10079066, 10903396, 11406611 and 1 more]; ENPP1 [PMID 657530, 1121274, 1679347, 3194209, 3707752, 6378901 and 4 more]; ENTPD1 [PMID 657530, 3707752, 7592562, 10079066, 10903396, 11406611 and 4 more]; ENTPD3 [PMID 657530, 3707752, 7592562, 10079066, 10903396, 11406611 and 4 more]; ENTPD8 [PMID 657530, 3707752, 7592562, 10079066, 10903396, 11406611 and 4 more]; ETNPPL [PMID 657530, 3707752, 9038835, 9783918, 10079066, 10903396 and 2 more]; GCAT [PMID 657530, 931988, 2263504, 3536927, 3705620, 3707752 and 5 more]; GCSH [PMID 657530, 3707752, 10079066, 10903396, 11406611, 15355973]; GLDC [PMID 657530, 3707752, 10079066, 10903396, 11406611, 15355973]; HADHB [PMID 657530, 3707752, 7649996, 7775433, 7923814, 9469587 and 11 more]; HMGCS2 [PMID 657530, 3707752, 7893153, 10079066, 10903396, 11406611]; IVD [PMID 657530, 9214289, 11406611]; LEFTY1 [PMID 657530, 3597357, 3707752, 9214289, 11406611]; MCAT [PMID 657530, 3707752, 10079066, 10903396, 11406611, 12882974]; MCCC1 [PMID 657530, 3707752, 7059658, 10079066, 10903396, 11181649 and 1 more]; MCCC2 [PMID 657530, 3707752, 7059658, 10079066, 10903396, 11181649 and 1 more]; NAGS [PMID 657530, 3707752, 7126172, 8898873, 10079066, 10903396 and 3 more]; PANK1 [PMID 657530, 1121274, 1679347, 3194209, 3707752, 6378901 and 4 more]; PANK2 [PMID 657530, 1121274, 1679347, 3194209, 3707752, 6378901 and 4 more]; PANK3 [PMID 657530, 1121274, 1679347, 3194209, 3707752, 6378901 and 4 more]; PANK4 [PMID 657530, 1121274, 1679347, 3194209, 3707752, 6378901 and 4 more]; PIPOX [PMID 657530, 3707752, 10079066, 10444331, 10642506, 10903396 and 1 more].
GLYAT catalyses a step that follows the step catalysed by PYCR1 [PMID 657530, 3597357, 3707752, 9214289, 11406611]; PYCR2 [PMID 657530, 3597357, 3707752, 9214289, 11406611]; PYCR3 [PMID 657530, 3597357, 3707752, 9214289, 11406611]; SARDH [PMID 657530, 931988, 3705620, 3707752, 7802672, 10079066 and 4 more]; SCD [PMID 657530, 3707752, 8076640, 9620315, 10079066, 10903396 and 1 more]; SCD5 [PMID 657530, 3707752, 8076640, 9620315, 10079066, 10903396 and 1 more]; SCP2 [PMID 657530, 3707752, 10079066, 10706581, 10903396, 11406611]; SDS [PMID 34392, 657530, 3707752, 6151837, 7696329, 10079066 and 5 more]; SHMT2 [PMID 627563, 657530, 3707752, 8505317, 8611185, 8999870 and 4 more]; SLC25A16 [PMID 657530, 3707752, 10079066, 10903396, 11406611, 14598172]; SPR [PMID 657530, 1735445, 1988962, 2355017, 3707752, 6361812 and 4 more]; SUCLA2 [PMID 657530, 3707752, 9765291, 10079066, 10903396, 11406611 and 1 more]; SUCLG1 [PMID 657530, 3707752, 9765291, 10079066, 10903396, 11406611 and 1 more]; SUCLG2 [PMID 657530, 3707752, 9765291, 10079066, 10903396, 11406611 and 1 more]; TUBA8 [PMID 657530, 3707752, 8188708, 10079066, 10903396, 11406611 and 1 more].
GLYAT catalyses a step that precedes the step catalysed by ACAA2 [PMID 657530, 3707752, 7649996, 7775433, 7923814, 9469587 and 14 more]; ACAD8 [PMID 3707752, 11013134]; ACADM [PMID 657530, 2565344, 3035565, 3707752, 9819701, 10079066 and 5 more]; ACADS [PMID 657530, 2565344, 3035565, 3707752, 10079066, 10903396 and 3 more]; ACADSB [PMID 3707752, 11013134]; ACADVL [PMID 657530, 3707752, 10079066, 10903396, 11406611, 20195903 and 1 more]; ACAT1 [PMID 657530, 676035, 931988, 3705620, 3707752, 3709573 and 6 more]; ACOT2 [PMID 657530, 3707752, 9153233, 10079066, 10092594, 10578051 and 9 more]; ACOT7 [PMID 657530, 3707752, 9153233, 10079066, 10092594, 10578051 and 9 more]; ACOX1 [PMID 7775433, 10079066, 10407780, 10903396]; ACSL1 [PMID 657530, 3707752, 9784915, 10079066, 10479480, 10548543 and 4 more]; ACSL3 [PMID 657530, 3707752, 9784915, 10079066, 10479480, 10675551 and 3 more]; ACSL4 [PMID 657530, 3707752, 9784915, 10079066, 10479480, 10675551 and 3 more]; ACSL5 [PMID 657530, 3707752, 9784915, 10079066, 10479480, 10675551 and 3 more]; ACSM1 [PMID 657530, 931988, 3297476, 3705620, 3707752, 7802672 and 6 more]; ACSS1 [PMID 657530, 931988, 3705620, 3707752, 4326157, 7802672 and 6 more]; ADH1A [PMID 657530, 3707752, 10079066, 10903396, 11406611]; ADH1B [PMID 657530, 3707752, 10079066, 10903396, 11406611]; ADH1C [PMID 657530, 3707752, 10079066, 10903396, 11406611]; ADH4 [PMID 657530, 3707752, 10079066, 10903396, 11406611]; ADH5 [PMID 657530, 3707752, 10079066, 10903396, 11406611]; ADH6 [PMID 657530, 3707752, 10079066, 10903396, 11406611]; ADH7 [PMID 657530, 3707752, 10079066, 10903396, 11406611]; ALAS1 [PMID 657530, 2263504, 3707752, 10079066, 10903396, 11406611]; ALAS2 [PMID 657530, 2263504, 3707752, 10079066, 10903396, 11406611].
GLYAT catalyses a step that precedes the step catalysed by ALDH6A1 [PMID 657530, 931988, 1527093, 3705620, 3707752, 6418146 and 5 more]; AMT [PMID 657530, 3707752, 10079066, 10903396, 11406611, 15355973]; BCKDHA [PMID 657530, 931988, 1429740, 2188967, 2365818, 2914958 and 12 more]; BCKDHB [PMID 657530, 931988, 1429740, 2188967, 2365818, 2699399 and 14 more]; CPT2 [PMID 657530, 931988, 1528846, 1988962, 3705620, 3707752 and 6 more]; CRAT [PMID 657530, 3707752, 3759988, 10079066, 10903396, 11257506 and 1 more]; DBI [PMID 3707752, 8001684, 11859412, 16908521, 20511713]; DBT [PMID 657530, 931988, 1429740, 2188967, 2365818, 2914958 and 12 more]; DLD [PMID 657530, 931988, 1429740, 1542694, 2188967, 2365818 and 24 more]; DLST [PMID 657530, 931988, 1542694, 2188967, 3705620, 3707752 and 10 more]; ECHS1 [PMID 657530, 3707752, 10079066, 10903396, 11406611, 20195903 and 1 more]; ENPP1 [PMID 657530, 1121274, 1679347, 3194209, 3707752, 6378901 and 4 more]; ENTPD1 [PMID 657530, 3707752, 7592562, 10079066, 10903396, 11406611]; ENTPD3 [PMID 657530, 3707752, 7592562, 10079066, 10903396, 11406611]; ENTPD8 [PMID 657530, 3707752, 7592562, 10079066, 10903396, 11406611]; GCAT [PMID 657530, 931988, 2263504, 3536927, 3705620, 3707752 and 5 more]; GCSH [PMID 657530, 3707752, 10079066, 10903396, 11406611, 15355973]; GLDC [PMID 657530, 3707752, 10079066, 10903396, 11406611, 15355973]; GMPS [PMID 657530, 3707752, 4073493, 10079066, 10903396, 11406611]; HADH [PMID 657530, 3707752, 10079066, 10903396, 11406611, 20195903 and 1 more]; HADHB [PMID 657530, 931988, 1550553, 3705620, 3707752, 7639525 and 18 more]; IVD [PMID 3707752, 9214289]; LEFTY1 [PMID 657530, 3597357, 3707752, 9214289, 11406611]; MCAT [PMID 657530, 3707752, 10079066, 10903396, 11406611, 12882974]; MCCC1 [PMID 657530, 3707752, 7059658, 10079066, 10903396, 11181649 and 1 more].
GLYAT catalyses a step that precedes the step catalysed by MCCC2 [PMID 657530, 3707752, 7059658, 10079066, 10903396, 11181649 and 1 more]; NAGS [PMID 657530, 3707752, 7126172, 8898873, 10079066, 10903396 and 3 more]; OGDH [PMID 657530, 931988, 1542694, 3705620, 3707752, 7802672 and 6 more]; PANK1 [PMID 657530, 1121274, 1679347, 3194209, 3707752, 6378901 and 4 more]; PANK2 [PMID 657530, 1121274, 1679347, 3194209, 3707752, 6378901 and 4 more]; PANK3 [PMID 657530, 1121274, 1679347, 3194209, 3707752, 6378901 and 4 more]; PANK4 [PMID 657530, 1121274, 1679347, 3194209, 3707752, 6378901 and 4 more]; PDHA1 [PMID 657530, 931988, 3174635, 3705620, 3707752, 7802672 and 7 more]; PDHA2 [PMID 657530, 931988, 3174635, 3705620, 3707752, 7802672 and 7 more]; PDHB [PMID 657530, 931988, 3174635, 3705620, 3707752, 7802672 and 7 more]; PDHX [PMID 657530, 931988, 1542694, 3174635, 3705620, 3707752 and 8 more]; PYCR1 [PMID 657530, 3597357, 3707752, 9214289, 11406611]; PYCR2 [PMID 657530, 3597357, 3707752, 9214289, 11406611]; PYCR3 [PMID 657530, 3597357, 3707752, 9214289, 11406611]; SCD [PMID 657530, 3707752, 8076640, 9620315, 10079066, 10903396 and 1 more]; SCD5 [PMID 657530, 3707752, 8076640, 9620315, 10079066, 10903396 and 1 more]; SCP2 [PMID 657530, 3707752, 10079066, 10706581, 10903396, 11406611]; SHMT2 [PMID 657530, 3707752, 8505317, 8611185, 9038835, 10079066 and 2 more]; SLC25A16 [PMID 657530, 3707752, 10079066, 10903396, 11406611, 14598172]; SPR [PMID 657530, 1735445, 1988962, 2355017, 3707752, 6361812 and 4 more]; SUCLA2 [PMID 657530, 3707752, 9765291, 10079066, 10903396, 11406611 and 1 more]; SUCLG1 [PMID 657530, 3707752, 9765291, 10079066, 10903396, 11406611 and 1 more]; SUCLG2 [PMID 657530, 3707752, 9765291, 10079066, 10903396, 11406611 and 1 more].
GLYAT controls consumption of 2-methylbutanoyl-CoA(4-) [PMID 3707752]; 3-methylbut-2-enoyl-CoA(4-) [PMID 657530, 11406611]; N-(2-methylbutanoyl)glycine [PMID 3707752]; N-arachidonoylglycinate [PMID 10079066, 10903396]; N-isobutyrylglycine [PMID 3707752]; N-isovalerylglycine [PMID 3707752]; arachidonoyl-CoA(4-) [PMID 10079066, 10903396]; coenzyme A(4-) [PMID 657530, 3707752, 10079066, 10903396, 11406611]; glycine [PMID 657530, 3707752, 10079066, 10903396, 11406611]; isobutyryl-CoA(4-) [PMID 3707752]; isovaleryl-CoA(4-) [PMID 3707752].
GLYAT controls production of 2-methylbutanoyl-CoA(4-) [PMID 3707752]; 3-methylbut-2-enoyl-CoA(4-) [PMID 657530, 11406611]; N-(2-methylbutanoyl)glycine [PMID 3707752]; N-arachidonoylglycinate [PMID 10079066, 10903396]; N-isobutyrylglycine [PMID 3707752]; N-isovalerylglycine [PMID 3707752]; arachidonoyl-CoA(4-) [PMID 10079066, 10903396]; coenzyme A(4-) [PMID 657530, 931988, 3705620, 3707752, 7802672, 10079066 and 2 more]; glycine [PMID 657530, 3707752, 10079066, 10903396, 11406611]; isobutyryl-CoA(4-) [PMID 3707752]; isovaleryl-CoA(4-) [PMID 3707752].